Organism: Escherichia coli K-12 MG1655
EC: 2.5.1.18
General function: Posttranslational modification, protein turnover, chaperones

Metabolites
Glutathione

References
PMID 9278503, PMID 16738553, PMID 8905232

Protein: Uncharacterized GST-like protein yliJ (yliJ, b0838, UniProt P0ACA7)